Enzyme class EC 4.4.1.-: Lyases > Carbon-sulfur lyases > Carbon-sulfur lyases

Members:

- EC 4.4.1.1: cystathionine gamma-lyase. L,L-cystathionine + H2O = 2-oxobutanoate + L-cysteine + NH4(+)
- EC 4.4.1.2: homocysteine desulfhydrase. L-homocysteine + H2O = 2-oxobutanoate + hydrogen sulfide + NH4(+) + H(+)
- EC 4.4.1.3: dimethylpropiothetin dethiomethylase. S,S-dimethyl-beta-propiothetin = acrylate + dimethyl sulfide + H(+)
- EC 4.4.1.4: alliin lyase. an S-alkyl-L-cysteine S-oxide = an S-alkyl sulfenate + 2-aminoprop-2-enoate
- EC 4.4.1.5: lactoylglutathione lyase. (R)-S-lactoylglutathione = methylglyoxal + glutathione
- EC 4.4.1.6: Transferred entry: 4.4.1.13 (cysteine-S-conjugate beta-lyase)
- EC 4.4.1.7: Transferred entry: 2.5.1.18 (glutathione transferase)
- EC 4.4.1.8: Transferred entry: 4.4.1.13 (cysteine-S-conjugate beta-lyase)
- EC 4.4.1.9: L-3-cyanoalanine synthase. hydrogen cyanide + L-cysteine = 3-cyano-L-alanine + hydrogen sulfide + H(+)
- EC 4.4.1.10: cysteine lyase. sulfite + L-cysteine = L-cysteate + hydrogen sulfide
- EC 4.4.1.11: methionine gamma-lyase. L-methionine + H2O = methanethiol + 2-oxobutanoate + NH4(+)
- EC 4.4.1.12: Deleted entry
- EC 4.4.1.13: cysteine-S-conjugate beta-lyase. an S-substituted L-cysteine + H2O = a thiol + pyruvate + NH4(+)
- EC 4.4.1.14: 1-aminocyclopropane-1-carboxylate synthase. S-adenosyl-L-methionine = 1-aminocyclopropane-1-carboxylate + S-methyl-5'-thioadenosine + H(+)
- EC 4.4.1.15: D-cysteine desulfhydrase. D-cysteine + H2O = hydrogen sulfide + pyruvate + NH4(+) + H(+)
- EC 4.4.1.16: selenocysteine lyase. L-selenocysteine + AH2 = hydrogenselenide + L-alanine + A + H(+)
- EC 4.4.1.17: holocytochrome-c synthase. holo-[cytochrome c] = apo-[cytochrome c] + heme b
- EC 4.4.1.18: Transferred entry: 1.8.3.5 (prenylcysteine oxidase)
- EC 4.4.1.19: phosphosulfolactate synthase. (2R)-O-phospho-3-sulfolactate = phosphoenolpyruvate + sulfite + H(+)
- EC 4.4.1.20: leukotriene-C4 synthase. leukotriene C4 = leukotriene A4 + glutathione
- EC 4.4.1.21: S-ribosylhomocysteine lyase. S-(5-deoxy-D-ribos-5-yl)-L-homocysteine = (S)-4,5-dihydroxypentane-2,3-dione + L-homocysteine
- EC 4.4.1.22: S-(hydroxymethyl)glutathione synthase. S-(hydroxymethyl)glutathione = glutathione + formaldehyde
- EC 4.4.1.23: 2-hydroxypropyl-CoM lyase. (1) (R)-2-hydroxypropyl-coenzyme M = (R)-1,2-epoxypropane + coenzyme M. (2) (S)-2-hydroxypropyl-coenzyme M = (S)-1,2-epoxypropane + coenzyme M
- EC 4.4.1.24: (2R)-sulfolactate sulfo-lyase. (2R)-3-sulfolactate = sulfite + pyruvate + H(+)
- EC 4.4.1.25: D-cysteate sulfo-lyase. L-cysteate + H2O = sulfite + pyruvate + NH4(+) + H(+)
- EC 4.4.1.26: olivetolic acid cyclase. 3,5,7-trioxododecanoyl-CoA = olivetolate + CoA + H(+)
- EC 4.4.1.27: Transferred entry: 3.13.1.5 (carbon disulfide hydrolase)
- EC 4.4.1.28: L-cysteine desulfidase. L-cysteine + H2O = hydrogen sulfide + pyruvate + NH4(+) + H(+)
- EC 4.4.1.29: phycobiliprotein cysteine-84 phycobilin lyase. (1) phycocyanobilin-L-cysteinyl(84)-[C-phycocyanin beta-subunit] = apo-L-cysteinyl(84)-[C-phycocyanin beta-subunit] + (2R,3E)-phycocyanobilin. (2) phycocyanobilin-L-cysteinyl(84)-[phycoerythrocyanin beta-subunit] = apo-L-cysteinyl(84)-[phycoerythrocyanin beta-subunit] + (2R,3E)-phycocyanobilin. (3) phycocyanobilin-L-cysteinyl(84)-[allophycocyanin alpha-subunit] = apo-L-cysteinyl(84)-[allophycocyanin alpha-subunit] + (2R,3E)-phycocyanobilin. (4) phycocyanobilin-L-cysteinyl(84)-[allophycocyanin beta-subunit] = apo-L-cysteinyl(84)-[allophycocyanin beta-subunit] + (2R,3E)-phycocyanobilin. (5) phycoerythrobilin-L-cysteinyl(84)-[C-phycoerythrin alpha-subunit] = apo-L-cysteinyl(84)-[C-phycoerythrin alpha-subunit] + (2R,3E)-phycoerythrobilin. (6) phycoerythrobilin-L-cysteinyl(84)-[C-phycoerythrin beta-subunit] = apo-L-cysteinyl(84)-[C-phycoerythrin beta-subunit] + (2R,3E)-phycoerythrobilin
- EC 4.4.1.30: phycobiliprotein beta-cysteine-155 phycobilin lyase. (1) phycocyanobilin-L-cysteinyl(155)-[C-phycocyanin beta-subunit] = apo-L-cysteinyl(155)-[C-phycocyanin beta-subunit] + (2R,3E)-phycocyanobilin. (2) phycocyanobilin-L-cysteinyl(155)-[phycoerythrocyanin beta-subunit] = apo-L-cysteinyl(155)-[phycoerythrocyanin beta-subunit] + (2R,3E)-phycocyanobilin
- EC 4.4.1.31: phycoerythrocyanin alpha-cysteine-84 phycoviolobilin lyase/isomerase. phycoviolobilin-L-cysteinyl(84)-[phycoerythrocyanin alpha-subunit] = apo-L-cysteinyl(84)-[phycoerythrocyanin alpha-subunit] + (2R,3E)-phycocyanobilin
- EC 4.4.1.32: C-phycocyanin alpha-cysteine-84 phycocyanobilin lyase. phycocyanobilin-L-cysteinyl(84)-[C-phycocyanin alpha-subunit] = apo-L-cysteinyl(84)-[C-phycocyanin alpha-subunit] + (2R,3E)-phycocyanobilin
- EC 4.4.1.33: R-phycocyanin alpha-cysteine-84 phycourobilin lyase/isomerase. phycourobilin-L-cysteinyl(84)-[R-phycocyanin alpha-subunit] = apo-L-cysteinyl(84)-[R-phycocyanin alpha-subunit] + (2R,3E)-phycoerythrobilin
- EC 4.4.1.34: isoprene-epoxide--glutathione S-transferase. 2-glutathionyl-2-methylbut-3-en-1-ol = (3R)-3,4-epoxy-3-methylbut-1-ene + glutathione
- EC 4.4.1.35: L-cystine beta-lyase. L-cystine + H2O = S-sulfanyl-L-cysteine + pyruvate + NH4(+)
- EC 4.4.1.36: hercynylcysteine S-oxide lyase. S-(hercyn-2-yl)-L-cysteine S-oxide + AH2 + H(+) = ergothioneine + pyruvate + A + NH4(+)
- EC 4.4.1.37: intrinsic cysteine-dependent pyridinium-3,5-bisthiocarboxylic acid mononucleotide synthase. (1) pyridinium-3,5-dicarboxylate mononucleotide + [LarE protein]-L-cysteine + ATP = [LarE protein]-dehydroalanine + pyridinium-3-carboxylate-5-thiocarboxylate mononucleotide + AMP + diphosphate + H(+). (2) [LarE protein]-L-cysteine + pyridinium-3-carboxylate-5-thiocarboxylate mononucleotide + ATP = pyridinium-3,5-bisthiocarboxylate mononucleotide + [LarE protein]-dehydroalanine + AMP + diphosphate + H(+)
- EC 4.4.1.38: isethionate sulfite-lyase. 2-hydroxyethane-1-sulfonate = acetaldehyde + sulfite + H(+)
- EC 4.4.1.39: C-phycoerythrin alpha-cysteine-82 phycoerythrobilin lyase. phycoerythrobilin-L-cysteinyl(82)-[C-phycoerythrin alpha-subunit] = apo-L-cysteinyl(82)-[C-phycoerythrin alpha-subunit] + (2R,3E)-phycoerythrobilin
- EC 4.4.1.40: C-phycoerythrin beta-cysteine-48/59 phycoerythrobilin lyase. phycoerythrobilin-L-cysteinyl(48)/L-cysteinyl(59)-[C-phycoerythrin beta-subunit] = apo-L-cysteinyl(48)/L-cysteinyl(59)-[C-phycoerythrin beta-subunit] + (2R,3E)-phycoerythrobilin
- EC 4.4.1.41: (2S)-3-sulfopropanediol sulfolyase. (2S)-3-sulfopropanediol = hydroxyacetone + sulfite + H(+)
- EC 4.4.1.42: S-adenosyl-L-methionine lyase. S-adenosyl-L-methionine = L-homoserine lactone + S-methyl-5'-thioadenosine
- EC 4.4.1.43: canavanine-gamma-lyase. L-canavanine + H2O = N-hydroxyguanidine + L-homoserine
- EC 4.4.1.44: 2-(S-pantetheinyl)-carbapenam-3-carboxylate synthase. (3S,5S)-carbapenam-3-caboxylate + (R)-pantetheine + S-adenosyl-L-methionine = (2R,3R,5R)-2-(S-pantetheinyl)-carbapenam-3-carboxylate + 5'-deoxyadenosine + L-methionine + H(+)
- EC 4.4.1.45: extrinsic cysteine-dependent pyridinium-3,5-bisthiocarboxylic acid mononucleotide synthase. (1) a [4Fe-5S] iron-sulfur cluster linked by 3 L-cysteine residues + pyridin-1-ium-3,5-dicarboxylate mononucleotide + ATP + reduced acceptor = a [4Fe-4S] iron-sulfur cluster linked by 3 L-cysteine residues + pyridin-1-ium-3-carboxylate-5-thiocarboxylate mononucleotide + AMP + diphosphate + acceptor. (2) a [4Fe-5S] iron-sulfur cluster linked by 3 L-cysteine residues + pyridin-1-ium-3-carboxylate-5-thiocarboxylate mononucleotide + ATP + reduced acceptor = a [4Fe-4S] iron-sulfur cluster linked by 3 L-cysteine residues + pyridin-1-ium-3,5-bisthiocarboxylate mononucleotide + AMP + diphosphate + acceptor
